# The TMEM18 (TMEM18) Family (TC 9.B.228)

Transporter Classification Database family. Class 9: Incompletely Characterized Transport Systems; subclass 9.B: Putative transport proteins.

The TMEM18 (TMEM18) Family An intergenic region of human chromosome 2 (2p25.3) harbors genetic variants which are among those most strongly and reproducibly associated with obesity. The gene closest to these variants is TMEM18. Tmem18 expression in the murine hypothalamic paraventricular nucleus (PVN) was altered by changes in the nutritional state (Larder et al. 2017). Germline loss of Tmem18 in mice resulted in increased body weight, which was exacerbated by a high fat diet and driven by increased food intake. Selective overexpression of Tmem18 in the PVN of wild-type mice reduced food intake and also increased energy expenditure. Larder et al. 2017 provided evidence that TMEM18 has four, not three, transmembrane domains and that it physically interacts with key components of the nuclear pore complex. Their data support the hypothesis that TMEM18 itself, acting within the central nervous system, is a plausible mediator of the impact of adjacent genetic variation on human adiposity. TMEM18 in the spermatozoa of rats under calorie restriction were positively correlated with sperm concentration, while testes' TMEM18 expression was also positively correlated with sperm vitality and negatively correlated with insulin resistance (Correia et al. 2022).